2-(2-amino-3-methoxyphenyl)-4H-1-benzopyran-4-one (part 2 of 4)
Rattus norvegicus, Comparative Toxicogenomics Database, MeSH C093973

- 2-(2-amino-3-methoxyphenyl)-4H-1-benzopyran-4-one inhibits the reaction [Phenylephrine results in increased expression of GJA1 protein] (PMID 18445782)
- 2-(2-amino-3-methoxyphenyl)-4H-1-benzopyran-4-one inhibits the reaction [Tetradecanoylphorbol Acetate results in increased phosphorylation of GJA1 protein] (PMID 11532878)
- 2-(2-amino-3-methoxyphenyl)-4H-1-benzopyran-4-one inhibits the reaction [GJB1 protein results in decreased expression of IL1B mRNA] (PMID 15350541)
- 2-(2-amino-3-methoxyphenyl)-4H-1-benzopyran-4-one inhibits the reaction [GJB1 protein results in decreased expression of IL1B protein] (PMID 15350541)
- 2-(2-amino-3-methoxyphenyl)-4H-1-benzopyran-4-one inhibits the reaction [[1-(4-(6-bromobenzo(1,3)dioxol-5-yl)-3a,4,5,9b-tetrahydro-3H-cyclopenta(c)quinolin-8-yl)ethanone binds to and results in increased activity of GPER1 protein] which results in increased expression of SLC1A2 protein] (PMID 22645130)
- 2-(2-amino-3-methoxyphenyl)-4H-1-benzopyran-4-one inhibits the reaction [IGF1 protein results in increased expression of GPER1 protein] (PMID 33035625)
- 2-(2-amino-3-methoxyphenyl)-4H-1-benzopyran-4-one inhibits the reaction [Pilocarpine results in increased expression of GRIN2A protein] (PMID 22824136)
- 2-(2-amino-3-methoxyphenyl)-4H-1-benzopyran-4-one inhibits the reaction [Pilocarpine results in increased expression of GRIN2B protein] (PMID 22824136)
- 2-(2-amino-3-methoxyphenyl)-4H-1-benzopyran-4-one inhibits the reaction [GRN protein results in decreased susceptibility to 1-methyl-4-phenyl-2,3-dihydropyridinium] (PMID 21820214)
- 2-(2-amino-3-methoxyphenyl)-4H-1-benzopyran-4-one inhibits the reaction [GRN protein results in increased phosphorylation of MAPK1 protein] (PMID 21820214)
- 2-(2-amino-3-methoxyphenyl)-4H-1-benzopyran-4-one inhibits the reaction [GRN protein results in increased phosphorylation of MAPK3 protein] (PMID 21820214)
- 2-(2-amino-3-methoxyphenyl)-4H-1-benzopyran-4-one inhibits the reaction [Trimetazidine inhibits the reaction [Paclitaxel results in decreased expression of GRN mRNA]] (PMID 35662665)
- 2-(2-amino-3-methoxyphenyl)-4H-1-benzopyran-4-one promotes the reaction [Wortmannin inhibits the reaction [GRN protein results in decreased susceptibility to 1-methyl-4-phenyl-2,3-dihydropyridinium]] (PMID 21820214)
- 2-(2-amino-3-methoxyphenyl)-4H-1-benzopyran-4-one inhibits the reaction [manganese chloride results in decreased phosphorylation of GSK3B protein] (PMID 20937724)
- 2-(2-amino-3-methoxyphenyl)-4H-1-benzopyran-4-one inhibits the reaction [manganese chloride results in increased activity of GSK3B protein] (PMID 20937724)
- 2-(2-amino-3-methoxyphenyl)-4H-1-benzopyran-4-one promotes the reaction [2-tert-butylhydroquinone results in increased expression of GSTA2 mRNA] (PMID 12242683)
- 2-(2-amino-3-methoxyphenyl)-4H-1-benzopyran-4-one inhibits the reaction [PDGFB protein promotes the reaction [Nickel analog results in increased expression of HIF1A protein]] (PMID 22700867)
- 2-(2-amino-3-methoxyphenyl)-4H-1-benzopyran-4-one affects the reaction [[gastrodin co-treated with rhyncophylline] affects the reaction [1-Methyl-4-phenylpyridinium affects the expression of HMOX1 protein]] (PMID 33645131)
- 2-(2-amino-3-methoxyphenyl)-4H-1-benzopyran-4-one inhibits the reaction [15-deoxyprostaglandin J2 results in increased expression of HMOX1 protein] (PMID 20020468)
- 2-(2-amino-3-methoxyphenyl)-4H-1-benzopyran-4-one inhibits the reaction [aureusidin results in increased expression of HMOX1 protein] (PMID 31790703)
- 2-(2-amino-3-methoxyphenyl)-4H-1-benzopyran-4-one inhibits the reaction [Dexmedetomidine inhibits the reaction [Isoflurane results in decreased expression of and results in decreased activity of HMOX1 protein]] (PMID 36027947)
- 2-(2-amino-3-methoxyphenyl)-4H-1-benzopyran-4-one inhibits the reaction [Dexmedetomidine inhibits the reaction [Isoflurane results in decreased expression of HMOX1 mRNA]] (PMID 36027947)
- 2-(2-amino-3-methoxyphenyl)-4H-1-benzopyran-4-one inhibits the reaction [Dexmedetomidine inhibits the reaction [Isoflurane results in decreased expression of HMOX1 protein]] (PMID 36027947)
- 2-(2-amino-3-methoxyphenyl)-4H-1-benzopyran-4-one inhibits the reaction [manganese chloride results in increased expression of HMOX1 protein] (PMID 30040983)
- 2-(2-amino-3-methoxyphenyl)-4H-1-benzopyran-4-one inhibits the reaction [naringenin results in increased expression of HMOX1 protein] (PMID 22709785)
- 2-(2-amino-3-methoxyphenyl)-4H-1-benzopyran-4-one inhibits the reaction [naringin results in increased expression of HMOX1 protein] (PMID 25773745)
- 2-(2-amino-3-methoxyphenyl)-4H-1-benzopyran-4-one inhibits the reaction [Nitroprusside results in increased expression of HMOX1 protein] (PMID 16439612)
- 2-(2-amino-3-methoxyphenyl)-4H-1-benzopyran-4-one inhibits the reaction [Quercetin results in increased expression of HMOX1 mRNA] (PMID 22056766, 24331699)
- 2-(2-amino-3-methoxyphenyl)-4H-1-benzopyran-4-one inhibits the reaction [Cadmium Chloride results in increased phosphorylation of HSF1 protein] (PMID 9822662)
- 2-(2-amino-3-methoxyphenyl)-4H-1-benzopyran-4-one inhibits the reaction [Quercetin results in increased expression of IBSP mRNA] (PMID 26053266)
- 2-(2-amino-3-methoxyphenyl)-4H-1-benzopyran-4-one inhibits the reaction [Soot results in increased secretion of IL1A protein] (PMID 19782127)
- 2-(2-amino-3-methoxyphenyl)-4H-1-benzopyran-4-one inhibits the reaction [Ammonia results in increased secretion of IL1B protein] (PMID 23284918)
- 2-(2-amino-3-methoxyphenyl)-4H-1-benzopyran-4-one inhibits the reaction [bisphenol A results in increased expression of IL1B mRNA] (PMID 21574817)
- 2-(2-amino-3-methoxyphenyl)-4H-1-benzopyran-4-one inhibits the reaction [IL1B protein results in increased expression of and results in increased secretion of TGFB1 protein] (PMID 16371439)
- 2-(2-amino-3-methoxyphenyl)-4H-1-benzopyran-4-one inhibits the reaction [IL1B protein results in increased phosphorylation of MAPK1 protein] (PMID 22001142)
- 2-(2-amino-3-methoxyphenyl)-4H-1-benzopyran-4-one inhibits the reaction [IL1B protein results in increased phosphorylation of MAPK3 protein] (PMID 22001142)
- 2-(2-amino-3-methoxyphenyl)-4H-1-benzopyran-4-one inhibits the reaction [IL1B protein results in increased phosphorylation of NFKBIA protein] (PMID 22001142)
- 2-(2-amino-3-methoxyphenyl)-4H-1-benzopyran-4-one inhibits the reaction [Soot results in increased secretion of IL1B protein] (PMID 19782127)
- 2-(2-amino-3-methoxyphenyl)-4H-1-benzopyran-4-one inhibits the reaction [T-2 Toxin results in increased expression of IL1B mRNA] (PMID 29079362)
- 2-(2-amino-3-methoxyphenyl)-4H-1-benzopyran-4-one inhibits the reaction [Trimetazidine inhibits the reaction [Paclitaxel results in increased expression of IL20 protein]] (PMID 35662665)
- 2-(2-amino-3-methoxyphenyl)-4H-1-benzopyran-4-one promotes the reaction [dinitrophenyl-human serum albumin conjugate results in increased secretion of IL4 protein] (PMID 10611455)
- 2-(2-amino-3-methoxyphenyl)-4H-1-benzopyran-4-one inhibits the reaction [Ammonia results in increased secretion of IL6 protein] (PMID 23284918)
- 2-(2-amino-3-methoxyphenyl)-4H-1-benzopyran-4-one inhibits the reaction [bisphenol A results in increased expression of IL6 mRNA] (PMID 21574817)
- 2-(2-amino-3-methoxyphenyl)-4H-1-benzopyran-4-one inhibits the reaction [Lipopolysaccharides results in increased expression of IL6 mRNA] (PMID 20519841)
- 2-(2-amino-3-methoxyphenyl)-4H-1-benzopyran-4-one inhibits the reaction [Lipopolysaccharides results in increased expression of IL6 protein] (PMID 10469353)
- 2-(2-amino-3-methoxyphenyl)-4H-1-benzopyran-4-one inhibits the reaction [Norepinephrine results in increased expression of IL6 mRNA] (PMID 12619890)
- 2-(2-amino-3-methoxyphenyl)-4H-1-benzopyran-4-one inhibits the reaction [Soot results in increased secretion of IL6 protein] (PMID 19782127)
- 2-(2-amino-3-methoxyphenyl)-4H-1-benzopyran-4-one inhibits the reaction [apigenin-6-C-(2''-O-rhamnopyranosyl)-fucopyranoside promotes the reaction [Glucose results in increased secretion of INS1 protein]] (PMID 19070612)
- 2-(2-amino-3-methoxyphenyl)-4H-1-benzopyran-4-one inhibits the reaction [Tetradecanoylphorbol Acetate results in increased activity of IREB2 protein] (PMID 10889193)
- 2-(2-amino-3-methoxyphenyl)-4H-1-benzopyran-4-one promotes the reaction [TRH protein results in decreased activity of IREB2 protein] (PMID 10889193)
- 2-(2-amino-3-methoxyphenyl)-4H-1-benzopyran-4-one inhibits the reaction [Norepinephrine results in increased expression of JUN mRNA] (PMID 19225867)
- 2-(2-amino-3-methoxyphenyl)-4H-1-benzopyran-4-one inhibits the reaction [Norepinephrine results in increased phosphorylation of JUN protein] (PMID 19225867)
- 2-(2-amino-3-methoxyphenyl)-4H-1-benzopyran-4-one inhibits the reaction [Phenylephrine results in increased expression of JUN mRNA] (PMID 19002563)
- 2-(2-amino-3-methoxyphenyl)-4H-1-benzopyran-4-one inhibits the reaction [Tetradecanoylphorbol Acetate results in increased expression of JUN mRNA] (PMID 12169099)
- 2-(2-amino-3-methoxyphenyl)-4H-1-benzopyran-4-one inhibits the reaction [KISS1 protein results in increased abundance of Progesterone] (PMID 23312234)
- 2-(2-amino-3-methoxyphenyl)-4H-1-benzopyran-4-one inhibits the reaction [Aprepitant inhibits the reaction [Rotenone results in decreased expression of KLF4 protein]] (PMID 37224993)
- [2-(2-amino-3-methoxyphenyl)-4H-1-benzopyran-4-one co-treated with BQ 788] results in decreased expression of LEP protein (PMID 16391412)
- 2-(2-amino-3-methoxyphenyl)-4H-1-benzopyran-4-one inhibits the reaction [LHCGR protein results in increased phosphorylation of MAPK1 protein] (PMID 20610540)
- 2-(2-amino-3-methoxyphenyl)-4H-1-benzopyran-4-one inhibits the reaction [LHCGR protein results in increased phosphorylation of MAPK3 protein] (PMID 20610540)
- 2-(2-amino-3-methoxyphenyl)-4H-1-benzopyran-4-one inhibits the reaction [anandamide results in increased phosphorylation of and results in increased activity of MAP2K1 protein] (PMID 12657697)
- 2-(2-amino-3-methoxyphenyl)-4H-1-benzopyran-4-one inhibits the reaction [glyceryl 2-arachidonate results in increased phosphorylation of and results in increased activity of MAP2K1 protein] (PMID 12657697)
- 2-(2-amino-3-methoxyphenyl)-4H-1-benzopyran-4-one inhibits the reaction [anandamide results in increased phosphorylation of and results in increased activity of MAP2K2 protein] (PMID 12657697)
- 2-(2-amino-3-methoxyphenyl)-4H-1-benzopyran-4-one inhibits the reaction [glyceryl 2-arachidonate results in increased phosphorylation of and results in increased activity of MAP2K2 protein] (PMID 12657697)
- 2-(2-amino-3-methoxyphenyl)-4H-1-benzopyran-4-one affects the reaction [TSC2 protein mutant form results in increased expression of MAPK1 protein modified form] (PMID 21813464)
- [2-(2-amino-3-methoxyphenyl)-4H-1-benzopyran-4-one co-treated with Sirolimus] inhibits the reaction [Cadmium Chloride results in increased phosphorylation of MAPK1 protein] (PMID 26046303)
- [2-(2-amino-3-methoxyphenyl)-4H-1-benzopyran-4-one co-treated with Tretinoin] results in decreased phosphorylation of MAPK1 protein (PMID 25203460)
- 2-(2-amino-3-methoxyphenyl)-4H-1-benzopyran-4-one inhibits the reaction [15-deoxy-delta(12,14)-prostaglandin J2 results in increased phosphorylation of and results in increased activity of MAPK1 protein] (PMID 11687581)
- 2-(2-amino-3-methoxyphenyl)-4H-1-benzopyran-4-one inhibits the reaction [4-Aminopyridine results in increased phosphorylation of MAPK1 protein] (PMID 22759588)
- 2-(2-amino-3-methoxyphenyl)-4H-1-benzopyran-4-one inhibits the reaction [Antigen-Antibody Complex results in increased phosphorylation of MAPK1 protein] (PMID 29702141)
- 2-(2-amino-3-methoxyphenyl)-4H-1-benzopyran-4-one inhibits the reaction [Arsenic Trioxide results in increased phosphorylation of MAPK1 protein] (PMID 24531206)
- 2-(2-amino-3-methoxyphenyl)-4H-1-benzopyran-4-one inhibits the reaction [Asbestos, Amosite results in increased phosphorylation of MAPK1 protein] (PMID 11306436)
- 2-(2-amino-3-methoxyphenyl)-4H-1-benzopyran-4-one inhibits the reaction [Bacterial Toxins results in increased expression of MAPK1 protein modified form] (PMID 15353912)
- 2-(2-amino-3-methoxyphenyl)-4H-1-benzopyran-4-one inhibits the reaction [bisphenol A results in increased phosphorylation of MAPK1 protein] (PMID 21574817, 27025157)
- 2-(2-amino-3-methoxyphenyl)-4H-1-benzopyran-4-one inhibits the reaction [Cadmium Chloride results in increased activity of MAPK1 protein] (PMID 12717738, 15252869)
- 2-(2-amino-3-methoxyphenyl)-4H-1-benzopyran-4-one inhibits the reaction [Cadmium Chloride results in increased phosphorylation of MAPK1 protein] (PMID 24401988, 26046303, 9822662)
- 2-(2-amino-3-methoxyphenyl)-4H-1-benzopyran-4-one inhibits the reaction [Capsaicin results in increased expression of MAPK1 protein] (PMID 15385614)
- 2-(2-amino-3-methoxyphenyl)-4H-1-benzopyran-4-one inhibits the reaction [Capsaicin results in increased phosphorylation of MAPK1 protein] (PMID 15385614)
- 2-(2-amino-3-methoxyphenyl)-4H-1-benzopyran-4-one inhibits the reaction [Chlordan inhibits the reaction [3,5-dihydroxyphenylglycine results in increased phosphorylation of MAPK1 protein]] (PMID 35137321)
- 2-(2-amino-3-methoxyphenyl)-4H-1-benzopyran-4-one inhibits the reaction [Chlordan results in increased phosphorylation of MAPK1 protein] (PMID 35137321)
- 2-(2-amino-3-methoxyphenyl)-4H-1-benzopyran-4-one inhibits the reaction [cirazoline results in increased phosphorylation of MAPK1 protein] (PMID 15550506)
- 2-(2-amino-3-methoxyphenyl)-4H-1-benzopyran-4-one inhibits the reaction [[Copper co-treated with pyrrolidine dithiocarbamic acid] results in increased phosphorylation of MAPK1 protein] (PMID 22085843)
- 2-(2-amino-3-methoxyphenyl)-4H-1-benzopyran-4-one inhibits the reaction [Dexamethasone affects the reaction [Bacterial Toxins results in increased expression of MAPK1 protein modified form]] (PMID 15353912)
- 2-(2-amino-3-methoxyphenyl)-4H-1-benzopyran-4-one inhibits the reaction [Dexmedetomidine inhibits the reaction [Isoflurane results in decreased phosphorylation of MAPK1 protein]] (PMID 36027947)
- 2-(2-amino-3-methoxyphenyl)-4H-1-benzopyran-4-one inhibits the reaction [diallyl disulfide results in increased phosphorylation of MAPK1 protein] (PMID 17263507)
- 2-(2-amino-3-methoxyphenyl)-4H-1-benzopyran-4-one inhibits the reaction [diallyl trisulfide results in increased phosphorylation of MAPK1 protein] (PMID 17263507)
- 2-(2-amino-3-methoxyphenyl)-4H-1-benzopyran-4-one inhibits the reaction [dinitrophenyl-human serum albumin conjugate results in increased activity of MAPK1 protein] (PMID 10611455)
- 2-(2-amino-3-methoxyphenyl)-4H-1-benzopyran-4-one inhibits the reaction [Doxorubicin results in increased phosphorylation of MAPK1 protein] (PMID 29087013)
- 2-(2-amino-3-methoxyphenyl)-4H-1-benzopyran-4-one inhibits the reaction [Dronabinol results in increased activity of MAPK1 protein] (PMID 10700234)
- 2-(2-amino-3-methoxyphenyl)-4H-1-benzopyran-4-one inhibits the reaction [Epinephrine results in increased phosphorylation of MAPK1 protein] (PMID 17680988)
- 2-(2-amino-3-methoxyphenyl)-4H-1-benzopyran-4-one inhibits the reaction [esculetin results in increased phosphorylation of MAPK1 protein] (PMID 21600278)
- 2-(2-amino-3-methoxyphenyl)-4H-1-benzopyran-4-one inhibits the reaction [Glucose results in increased phosphorylation of MAPK1 protein] (PMID 16572112, 20060012, 31838053)
- 2-(2-amino-3-methoxyphenyl)-4H-1-benzopyran-4-one inhibits the reaction [Hydrogen Peroxide results in increased phosphorylation of MAPK1 protein] (PMID 16647178)
- 2-(2-amino-3-methoxyphenyl)-4H-1-benzopyran-4-one inhibits the reaction [Imipramine binds to and results in increased activity of MAPK1 protein] (PMID 20484120)
- 2-(2-amino-3-methoxyphenyl)-4H-1-benzopyran-4-one inhibits the reaction [ioxynil analog results in increased activity of MAPK1 protein] (PMID 20510257)
- 2-(2-amino-3-methoxyphenyl)-4H-1-benzopyran-4-one inhibits the reaction [lead acetate results in increased phosphorylation of and results in increased activity of MAPK1 protein] (PMID 11233754)
- 2-(2-amino-3-methoxyphenyl)-4H-1-benzopyran-4-one inhibits the reaction [Losartan results in increased phosphorylation of MAPK1 protein] (PMID 20056918)
- 2-(2-amino-3-methoxyphenyl)-4H-1-benzopyran-4-one inhibits the reaction [Lovastatin results in decreased phosphorylation of MAPK1 protein] (PMID 16952276)
- 2-(2-amino-3-methoxyphenyl)-4H-1-benzopyran-4-one inhibits the reaction [lysophosphatidic acid results in increased phosphorylation of MAPK1 protein] (PMID 12657697)
- 2-(2-amino-3-methoxyphenyl)-4H-1-benzopyran-4-one inhibits the reaction [Lysophosphatidylcholines results in increased phosphorylation of MAPK1 protein] (PMID 20564508)
- 2-(2-amino-3-methoxyphenyl)-4H-1-benzopyran-4-one inhibits the reaction [magnolol results in increased phosphorylation of MAPK1 protein] (PMID 15844002)
- 2-(2-amino-3-methoxyphenyl)-4H-1-benzopyran-4-one inhibits the reaction [manganese chloride results in increased phosphorylation of MAPK1 protein] (PMID 23811825)
- 2-(2-amino-3-methoxyphenyl)-4H-1-benzopyran-4-one inhibits the reaction [[Methionine deficiency co-treated with Cysteine deficiency] results in increased phosphorylation of and results in increased activity of MAPK1 protein] (PMID 11709198)
- 2-(2-amino-3-methoxyphenyl)-4H-1-benzopyran-4-one inhibits the reaction [methyl(acetoxymethyl)nitrosamine results in increased activity of MAPK1 protein] (PMID 12693035)
- 2-(2-amino-3-methoxyphenyl)-4H-1-benzopyran-4-one inhibits the reaction [Methylnitrosourea results in increased activity of MAPK1 protein] (PMID 12693035)
- 2-(2-amino-3-methoxyphenyl)-4H-1-benzopyran-4-one inhibits the reaction [muconaldehyde results in increased phosphorylation of MAPK1 protein] (PMID 15690152)
- 2-(2-amino-3-methoxyphenyl)-4H-1-benzopyran-4-one inhibits the reaction [naringin results in increased phosphorylation of MAPK1 protein] (PMID 18951945, 25773745)
- 2-(2-amino-3-methoxyphenyl)-4H-1-benzopyran-4-one inhibits the reaction [NGF protein results in increased phosphorylation of MAPK1 protein] (PMID 17324588)
- 2-(2-amino-3-methoxyphenyl)-4H-1-benzopyran-4-one inhibits the reaction [Nickel analog promotes the reaction [PDGFB protein results in increased phosphorylation of MAPK1 protein]] (PMID 22700867)
- 2-(2-amino-3-methoxyphenyl)-4H-1-benzopyran-4-one inhibits the reaction [Nitrosomethylurethane results in increased activity of MAPK1 protein] (PMID 12693035)
- 2-(2-amino-3-methoxyphenyl)-4H-1-benzopyran-4-one inhibits the reaction [Norepinephrine results in increased activity of and results in increased phosphorylation of MAPK1 protein] (PMID 20434527)
- 2-(2-amino-3-methoxyphenyl)-4H-1-benzopyran-4-one inhibits the reaction [Oleylethanolamide results in increased phosphorylation of MAPK1 protein] (PMID 16269455)
- [2-(2-amino-3-methoxyphenyl)-4H-1-benzopyran-4-one inhibits the reaction [Oleylethanolamide results in increased phosphorylation of MAPK1 protein]] which results in increased susceptibility to Doxorubicin (PMID 16269455)
- 2-(2-amino-3-methoxyphenyl)-4H-1-benzopyran-4-one inhibits the reaction [Paraquat results in increased phosphorylation of MAPK1 protein] (PMID 16687388)
- 2-(2-amino-3-methoxyphenyl)-4H-1-benzopyran-4-one inhibits the reaction [PDGFB protein results in increased phosphorylation of MAPK1 protein] (PMID 22700867)
- 2-(2-amino-3-methoxyphenyl)-4H-1-benzopyran-4-one inhibits the reaction [pentaacetyl geniposide results in increased phosphorylation of MAPK1 protein] (PMID 17651887)
- 2-(2-amino-3-methoxyphenyl)-4H-1-benzopyran-4-one inhibits the reaction [Phenylephrine results in increased phosphorylation of MAPK1 protein] (PMID 10727428)
- 2-(2-amino-3-methoxyphenyl)-4H-1-benzopyran-4-one inhibits the reaction [Quercetin results in increased phosphorylation of MAPK1 protein] (PMID 26053266, 26136938)
- 2-(2-amino-3-methoxyphenyl)-4H-1-benzopyran-4-one inhibits the reaction [Resveratrol results in increased phosphorylation of and affects the localization of MAPK1 protein] (PMID 17984113)
- 2-(2-amino-3-methoxyphenyl)-4H-1-benzopyran-4-one inhibits the reaction [[Selegiline co-treated with 1-Methyl-4-phenylpyridinium] results in increased phosphorylation of MAPK1 protein] (PMID 22019741)
- 2-(2-amino-3-methoxyphenyl)-4H-1-benzopyran-4-one inhibits the reaction [Sertraline results in increased phosphorylation of and results in increased activity of MAPK1 protein] (PMID 17728140)
- 2-(2-amino-3-methoxyphenyl)-4H-1-benzopyran-4-one inhibits the reaction [Sevoflurane results in increased phosphorylation of MAPK1 protein] (PMID 19881297)
- 2-(2-amino-3-methoxyphenyl)-4H-1-benzopyran-4-one inhibits the reaction [Smoke results in increased phosphorylation of MAPK1 protein] (PMID 18718921)
- 2-(2-amino-3-methoxyphenyl)-4H-1-benzopyran-4-one inhibits the reaction [S-Nitroso-N-Acetylpenicillamine results in increased phosphorylation of MAPK1 protein] (PMID 19252090)
- 2-(2-amino-3-methoxyphenyl)-4H-1-benzopyran-4-one inhibits the reaction [sodium arsenite results in increased activity of MAPK1 protein] (PMID 14514659)
- 2-(2-amino-3-methoxyphenyl)-4H-1-benzopyran-4-one inhibits the reaction [sodium arsenite results in increased phosphorylation of and results in increased activity of MAPK1 protein] (PMID 9710602)
- 2-(2-amino-3-methoxyphenyl)-4H-1-benzopyran-4-one inhibits the reaction [[sphingosine 1-phosphate co-treated with Glucose] results in increased expression of MAPK1 protein modified form] (PMID 22406263)
- 2-(2-amino-3-methoxyphenyl)-4H-1-benzopyran-4-one inhibits the reaction [tempol results in increased phosphorylation of MAPK1 protein] (PMID 20056918)
- 2-(2-amino-3-methoxyphenyl)-4H-1-benzopyran-4-one inhibits the reaction [Testosterone results in increased phosphorylation of MAPK1 protein] (PMID 17272394)
- 2-(2-amino-3-methoxyphenyl)-4H-1-benzopyran-4-one inhibits the reaction [Tetracaine results in increased phosphorylation of MAPK1 protein] (PMID 11981161)
- 2-(2-amino-3-methoxyphenyl)-4H-1-benzopyran-4-one inhibits the reaction [Tetradecanoylphorbol Acetate results in increased phosphorylation of and results in increased activity of MAPK1 protein] (PMID 11532878)
- 2-(2-amino-3-methoxyphenyl)-4H-1-benzopyran-4-one inhibits the reaction [TNF protein results in increased phosphorylation of MAPK1 protein] (PMID 19810018)
- 2-(2-amino-3-methoxyphenyl)-4H-1-benzopyran-4-one inhibits the reaction [Trimetazidine inhibits the reaction [Paclitaxel results in decreased phosphorylation of MAPK1 protein]] (PMID 35662665)
- 2-(2-amino-3-methoxyphenyl)-4H-1-benzopyran-4-one inhibits the reaction [Vitamin A results in increased phosphorylation of MAPK1 protein] (PMID 16510265)
- 2-(2-amino-3-methoxyphenyl)-4H-1-benzopyran-4-one promotes the reaction [Dexmedetomidine inhibits the reaction [Isoflurane results in decreased phosphorylation of MAPK1 protein]] (PMID 36027947)
- 2-(2-amino-3-methoxyphenyl)-4H-1-benzopyran-4-one results in decreased activity of and results in decreased phosphorylation of MAPK1 protein (PMID 20434527)
- [pyrazolanthrone co-treated with SB 203580 co-treated with 2-(2-amino-3-methoxyphenyl)-4H-1-benzopyran-4-one] inhibits the reaction [Quercetin results in increased phosphorylation of MAPK1 protein] (PMID 26136938)
- 2-(2-amino-3-methoxyphenyl)-4H-1-benzopyran-4-one affects the reaction [TSC2 protein mutant form results in increased expression of MAPK3 protein modified form] (PMID 21813464)
- [2-(2-amino-3-methoxyphenyl)-4H-1-benzopyran-4-one co-treated with Sirolimus] inhibits the reaction [Cadmium Chloride results in increased phosphorylation of MAPK3 protein] (PMID 26046303)
- [2-(2-amino-3-methoxyphenyl)-4H-1-benzopyran-4-one co-treated with Tretinoin] results in decreased phosphorylation of MAPK3 protein (PMID 25203460)
- 2-(2-amino-3-methoxyphenyl)-4H-1-benzopyran-4-one inhibits the reaction [15-deoxy-delta(12,14)-prostaglandin J2 results in increased phosphorylation of and results in increased activity of MAPK3 protein] (PMID 11687581)
- 2-(2-amino-3-methoxyphenyl)-4H-1-benzopyran-4-one inhibits the reaction [4-Aminopyridine results in increased phosphorylation of MAPK3 protein] (PMID 22759588)
- 2-(2-amino-3-methoxyphenyl)-4H-1-benzopyran-4-one inhibits the reaction [Antigen-Antibody Complex results in increased phosphorylation of MAPK3 protein] (PMID 29702141)
- 2-(2-amino-3-methoxyphenyl)-4H-1-benzopyran-4-one inhibits the reaction [Arsenic Trioxide results in increased phosphorylation of MAPK3 protein] (PMID 24531206)
- 2-(2-amino-3-methoxyphenyl)-4H-1-benzopyran-4-one inhibits the reaction [Asbestos, Amosite results in increased phosphorylation of MAPK3 protein] (PMID 11306436)
- 2-(2-amino-3-methoxyphenyl)-4H-1-benzopyran-4-one inhibits the reaction [Bacterial Toxins results in increased expression of MAPK3 protein modified form] (PMID 15353912)
- 2-(2-amino-3-methoxyphenyl)-4H-1-benzopyran-4-one inhibits the reaction [bisphenol A results in increased phosphorylation of MAPK3 protein] (PMID 21574817, 27025157)
- 2-(2-amino-3-methoxyphenyl)-4H-1-benzopyran-4-one inhibits the reaction [Cadmium Chloride results in increased activity of MAPK3 protein] (PMID 12717738, 15252869)
